Alpha-Amanitin
Bos taurus, Comparative Toxicogenomics Database, MeSH D053959

Interactions in context:
- Alpha-Amanitin inhibits the reaction [Tetrabenazine results in increased expression of PENK mRNA] (PMID 1970506)
- Alpha-Amanitin inhibits the reaction [Tetrabenazine results in increased expression of TH mRNA] (PMID 1970506)
